INTS2: innate immunity interactions
Curated in InnateDB. Organism: Homo sapiens.

- INTS2 interacts with CREB1 (physical association; INTS2 dna). chromatin immunoprecipitation array, lymphocyte, chronic myeloid leukemia cell line, PMID 18160048